MNXR143969: reaction in the MetaNetX namespace

Reaction: nitrite [side 1] + a menaquinone [side 2] + H2O [side 1] = nitrate [side 1] + a menaquinol [side 2]
Not balanced or not checked. Transport between compartments.
Compounds:
- nitrite (MNXM107; chebi:16301), NO2, charge -1, SMILES O=N[O-]
- a menaquinone (MNXM732747; metacycM:Menaquinones), C16H15O2*, charge 0, SMILES [*]C/C(C)=C/CC1=C(C)C(=O)C2=CC=CC=C2C1=O
- H2O (WATER; mnx:WATER), H2O, charge 0, SMILES [H]O[H]
- nitrate (MNXM732398; chebi:17632), NO3, charge -1, SMILES O=[N+]([O-])[O-]
- a menaquinol (MNXM736185; metacycM:Menaquinols), C16H17O2*, charge 0, SMILES [*]C/C(C)=C/CC1=C(C)C(O)=C2C=CC=CC2=C1O

The same reaction in each source database:
- MetaCyc RXN-16471: a menaquinol [inside] + nitrate [outside] => a menaquinone [inside] + H2O [outside] + nitrite [outside]
